A KEGG ortholog group

Reactions catalysed:
Phosphatidylglycerol + CDP-diacylglycerol <=> Cardiolipin + CMP (R02030)

Pathways:
Glycerophospholipid metabolism (map00564)
Metabolic pathways (map01100)

Diseases:
Combined oxidative phosphorylation deficiency (H00891)

Functional classification:
Enzymes > 2. Transferases > 2.7  Transferring phosphorus-containing groups > 2.7.8  Transferases for other substituted phosphate groups > 2.7.8.41  this ortholog

Name of this ortholog: cardiolipin synthase (CMP-forming)
KEGG ortholog K08744
Symbol: CRLS
EC: 2.7.8.41

Genes in model organisms:
Homo sapiens (human): CRLS1
Mus musculus (house mouse): Crls1
Drosophila melanogaster (fruit fly): CLS
Caenorhabditis elegans (nematode): crls-1
Saccharomyces cerevisiae (budding yeast): CRD1
Arabidopsis thaliana (thale cress): CLS
Rattus norvegicus (rat): Crls1
Danio rerio (zebrafish): crls1
Oryza sativa japonica (Japanese rice): P0557A01.8
Mycobacterium tuberculosis H37Rv: pgsA2

Cross-references:
COG: COG0558

References:
Houtkooper RH et al. Identification and characterization of human cardiolipin synthase. FEBS Lett 580:3059-64 (2006) doi:10.1016/j.febslet.2006.04.054
Sandoval-Calderon M et al. A eukaryote-like cardiolipin synthase is present in Streptomyces coelicolor and in most actinobacteria. J Biol Chem 284:17383-90 (2009) doi:10.1074/jbc.M109.006072
